Ortholog: 2-dehydro-3-deoxyglucono/galactono-kinase
KEGG ortholog K18126
Symbol: sskdgK
EC: 2.7.1.178

Reactions catalysed:
* ATP + 2-Dehydro-3-deoxy-D-gluconate <=> ADP + 2-Dehydro-3-deoxy-6-phospho-D-gluconate (R01541)
* ATP + 2-Dehydro-3-deoxy-D-galactonate <=> ADP + 2-Dehydro-3-deoxy-6-phospho-D-galactonate (R03387)

Pathways:
* Pentose phosphate pathway (map00030)
* Galactose metabolism (map00052)
* Metabolic pathways (map01100)
* Microbial metabolism in diverse environments (map01120)
* Carbon metabolism (map01200)

Modules:
* Semi-phosphorylative Entner-Doudoroff pathway, gluconate/galactonate => glycerate-3P (M00633)

Functional classification:
* Enzymes > 2. Transferases > 2.7  Transferring phosphorus-containing groups > 2.7.1  Phosphotransferases with an alcohol group as acceptor > 2.7.1.178  2-dehydro-3-deoxyglucono/galactono-kinase

Cross-references:
* COG: COG0524
* GO: 0008673 0008671

References:
* Lamble HJ et al. Promiscuity in the part-phosphorylative Entner-Doudoroff pathway of the archaeon Sulfolobus solfataricus. FEBS Lett 579:6865-9 (2005) doi:10.1016/j.febslet.2005.11.028
